Hyperphosphorylation of Tau
Key event 1943, AOP-Wiki

Level of organisation: Cellular
Upstream events: Increase, Oxidative Stress; Brain amyloid-beta (Aβ) accumulation, increased
Downstream events: Synaptic dysfunction

Part of:
- A cholesterol/glucose dysmetabolism initiated Tau-driven AOP toward memory loss (AO) in sporadic Alzheimer's Disease with plausible MIE's plug-ins for environmental neurotoxicants (AOP 429, as key event)
- Inhibition of brain insulin-degrading enzyme (IDE) leads to cognitive decline (adult) (AOP 652, as key event)